MNXR156973: Exchange of 1-Pentadecanoylglycerophosphocholine, Sn1-Lpc (15:0)

Reaction: 1-pentadecanoyl-sn-glycero-3-phosphocholine [side 1] = 1-pentadecanoyl-sn-glycero-3-phosphocholine [side 2]
Mass and charge balanced. Transport between compartments.
Compounds:
- 1-pentadecanoyl-sn-glycero-3-phosphocholine (MNXM60743; chebi:131924), C23H48NO7P, charge 0, SMILES CCCCCCCCCCCCCCC(=O)OC[C@@H](O)COP(=O)([O-])OCC[N+](C)(C)C

The same reaction in each source database:
- BiGG EX_pcholn15_hs_e (Exchange of 1-Pentadecanoylglycerophosphocholine, Sn1-Lpc (15:0)): 1-Pentadecanoylglycerophosphocholine, Sn1-Lpc (15:0) [model boundary] = 1-Pentadecanoylglycerophosphocholine, Sn1-Lpc (15:0) [extracellular]
- BiGG PCHOLN15_HSt1e (Transport of 1-Pentadecanoylglycerophosphocholine, Sn1-Lpc (15:0), Vescicular): 1-Pentadecanoylglycerophosphocholine, Sn1-Lpc (15:0) [cytosol] = 1-Pentadecanoylglycerophosphocholine, Sn1-Lpc (15:0) [extracellular]
